LCP1 (lymphocyte cytosolic protein 1 (L-plastin))
Signalling relations curated in SPIKE. Organism: Homo sapiens.

Interacts with: ATXN2 (Y2H) [PMID 16115810, 17145710]; GCA (IP) [PMID 16713569]